# (2R,3R)-3-Methylglutamyl-5-semialdehyde-N6-lysine
KEGG compound C20279

Properties
Formula: C12H23N3O4
Exact mass: 273.1689
Mol weight: 273.33

Reactions
(2R,3R)-3-Methylornithinyl-N6-lysine + NAD+ + H2O <=> (2R,3R)-3-Methylglutamyl-5-semialdehyde-N6-lysine + Ammonia + NADH + H+ (R10012, EC 1.4.1.-)
(2R,3R)-3-Methylglutamyl-5-semialdehyde-N6-lysine <=> L-Pyrrolysine + H2O (R10013)

Pathways
Lysine biosynthesis (map00300)
Metabolic pathways (map01100)
Microbial metabolism in diverse environments (map01120)

Cross-references
PubChem: 163312019
ChEBI: 176931
